Pias1 (protein inhibitor of activated STAT 1)
Mus musculus, PhosphoSitePlus regulatory sites

Protein type: EC 6.3.2.-; Nuclear receptor co-regulator; SUMO LIGASE; SUMO conjugating system; SUMO ligase; Transcription, coactivator/corepressor
UniProt: O88907

Modified sites with a known effect (1):
- S90 phosphorylation: SPMPPTLsPSTIPQL | process: transcription, inhibited | note: ; phosphorylation of this site inhibits TNF-induced expression of NFKB-target genes and IFN-induced expression of STAT1-target genes | PMID 17540171
